Iron (II) and 2-oxoglutarate dependent oxygenases
Organism: Homo sapiens
Source: HGNC, mainclass

Members (6):
1. HSPBAP1, JARID2, JMJD6, JMJD7, RIOX1, RIOX2